ASXL1 (additional sex combs like 1 (Drosophila))
Signalling relations curated in SPIKE. Organism: Homo sapiens.

- Interacts with: GRB2 [PMID 17474147]; NCK1 [PMID 17474147]; PTK2B (Y2H) [PMID 18624398]